leupeptin
Gallus gallus, Comparative Toxicogenomics Database, MeSH C032854

Interactions in context:
- leupeptin inhibits the reaction [Caffeine results in decreased expression of GJA1 protein] (PMID 26304238)
- leupeptin inhibits the reaction [Caffeine results in decreased expression of GJA5 protein] (PMID 26304238)
- leupeptin inhibits the reaction [Caffeine results in decreased expression of GJC1 protein] (PMID 26304238)

Effects on cell and tissue processes:
- leupeptin inhibits the reaction [Caffeine results in decreased cardiac muscle cell contraction], in Embryo, Nonmammalian, Myocytes, Cardiac, Cells, Cultured (PMID 26304238)
